We formulate and analyse a mathematical model describing immune response to avasculartumour under the influence of immunotherapy and chemotherapy and their combinations aswell as vaccine treatments. The effect of vaccine therapy is considered as a parametricperturbation of the model. In the case of a weak immune response, neither immunotherapy norchemotherapy is found to cause tumour regression to a small size, which would be below theclinically detectable threshold. Numerical simulations show that the efficiency of vaccinetherapy depends on both the tumour size and the condition of immune system as well as on theresponse of the organism to vaccination. In particular, we found that vaccine therapy becomesmore effective when used without time delay from a prescribed date of vaccination after surgeryand is ineffective without preliminary treatment. For a strong immune response, our modelpredicts the tumour remission under vaccine therapy. Our study of successive chemo/immuno,immuno/chemo and concurrent chemoimmunotherapy shows that the chemo/immunosequence is more effective while concurrent chemoimmunotherapy is more sparing.
Publication: Different Strategies for Cancer Treatment: Mathematical Modelling | O. G. Isaeva and V. A. Osipov | Computational and Mathematical Methods in Medicine , 12/ 2009 , Volume 10 , Issue 4 , pages: 253-272 , DOI: 10.1080/17486700802536054 | Bogoliubov Laboratory of Theoretical Physics, Joint Institute for Nuclear Research, Dubna,Moscow Region, Russia | We formulate and analyse a mathematical model describing immune response to avascular tumour under the influence of immunotherapy and chemotherapy and their combinations as well as vaccine treatments. The effect of vaccine therapy is considered as a parametric perturbation of the model. In the case of a weak immune response, neither immunotherapy nor chemotherapy is found to cause tumour regression to a small size, which would be below the clinically detectable threshold. Numerical simulations show that the efficiency of vaccine therapy depends on both the tumour size and the condition of immune system as well as on the response of the organism to vaccination. In particular, we found that vaccine therapy becomes more effective when used without time delay from a prescribed date of vaccination after surgery and is ineffective without preliminary treatment. For a strong immune response, our model predicts the tumour remission under vaccine therapy. Our study of successive chemo/immuno, immuno/chemo and concurrent chemoimmunotherapy shows that the chemo/immuno sequence is more effective while concurrent chemoimmunotherapy is more sparing. Vol. 10, No. 4, December 2009, 253–272

Format: SBML (L2V4)

Annotations: hasTaxon (1 statement); Taxonomy Homo sapiens; hasProperty (1 statement); Mathematical Modelling Ontology Ordinary differential equation model; isDescribedBy (1 statement); isVersionOf (1 statement)

This describes Isaeva2009 - Different strategies for cancer treatment (BioModels MODEL2001140002).